UGT1A9
Organism: Homo sapiens

Complexes listed under this subunit:
UDP-glucuronosyltransferase 1A9 complex, UGT1A9-1 variant: UGT1A9 x2 [ComplexPortal; PMID 14755292, 27857056]
UDP-glucuronosyltransferase 1A1 complex, UGT1A9-UTG2B7 variant: UGT1A9, UGT2B7 [ComplexPortal; PMID 14755292, 27857056]
UDP-glucuronosyltransferase 1A1 complex, UGT1A1-2-UTG1A9-1 variant: UGT1A9, UGT1A1 [ComplexPortal; PMID 14760721, 27025983, 14755292, 27857056]